Felodipine Action Pathway
Source: PathBank, through Pathway Commons. Organism: Homo sapiens.
Genes (45): ABCC8, ABCC9, ALG10B, ATP1A1, ATP1A2, ATP1A3, ATP1A4, ATP1B1, ATP1B2, ATP1B3, CACNA1C, CACNA1G, CACNA1H, CACNA2D2, CACNB1, DLG1, FXYD2, HCN4, KCNA5, KCND3, KCNE1, KCNE2, KCNH2, KCNIP2, KCNJ11, KCNJ2, KCNJ3, KCNJ4, KCNJ5, KCNJ8, KCNK1, KCNQ1, RYR2, SCN5A, SCNN1A, SCNN1B, SCNN1D, SCNN1G, SLC8A1, SNTA1, SNTB1, SNTB2, TPM1, TPM2, TRPV5
Small molecules (3): calcium(2+); potassium(1+); sodium(1+)
The pairs below are inferred automatically from reactions and complexes. Any citations are for those, not for the pair itself.

Relations between its molecules:
Each of ABCC8, ABCC9, KCNA5, KCND3, KCNE1, KCNE2, KCNH2, KCNIP2, KCNJ11, KCNJ2, KCNJ3, KCNJ4, KCNJ5, KCNJ8, KCNK1, KCNQ1 catalyses a step that precedes the step catalysed by ATP1A1, ATP1A2, ATP1A3, ATP1A4, ATP1B1, ATP1B2, ATP1B3, FXYD2 [PMID 2430951, 2477373, 2559024, 2838329, 8798450, 8918259 and 64 more]; HCN4.
Each of ALG10B, SNTA1, SNTB1, SNTB2 catalyses a step that precedes the step catalysed by ATP1A1, ATP1A2, ATP1A3, ATP1A4, ATP1B1, ATP1B2, ATP1B3, FXYD2, HCN4.
Each of ATP1A1, ATP1A2, ATP1A3, ATP1A4, ATP1B1, ATP1B2, ATP1B3, FXYD2 catalyses a step that precedes the step catalysed by ABCC8, ABCC9, KCNA5, KCND3, KCNE1, KCNE2, KCNH2, KCNIP2, KCNJ11, KCNJ2, KCNJ3, KCNJ4, KCNJ5, KCNJ8, KCNK1, KCNQ1 [PMID 2430951, 2477373, 2559024, 2838329, 8798450, 8918259 and 64 more]; ALG10B, SNTA1, SNTB1, SNTB2; DLG1, SCN5A, SCNN1A, SCNN1B, SCNN1D, SCNN1G [PMID 1309946, 1325650, 2430951, 2477373, 2559024, 2838329 and 51 more]; SLC8A1 [PMID 1374913, 2430951, 2477373, 2559024, 2838329, 8021246 and 12 more].
Each of CACNA1C, CACNA2D2, CACNB1, TRPV5 catalyses a step that precedes the step catalysed by RYR2; SLC8A1 [PMID 1309948, 1374913, 2457808, 2844759, 5961668, 6218823 and 54 more].
Each of CACNA1G, CACNA1H catalyses a step that precedes the step catalysed by RYR2, SLC8A1.
Each of DLG1, SCN5A, SCNN1A, SCNN1B, SCNN1D, SCNN1G catalyses a step that precedes the step catalysed by ATP1A1, ATP1A2, ATP1A3, ATP1A4, ATP1B1, ATP1B2, ATP1B3, FXYD2 [PMID 1309946, 1325650, 2430951, 2477373, 2559024, 2838329 and 51 more]; HCN4.
HCN4 catalyses a step that precedes the step catalysed by ABCC8, ALG10B, DLG1, KCNA5, KCND3, KCNE1, KCNE2, KCNH2, KCNIP2, KCNJ2, KCNJ3, KCNJ4, KCNJ5, KCNJ8, KCNK1, KCNQ1, SCN5A, SCNN1A, SCNN1B, SCNN1D, SCNN1G, SLC8A1, SNTA1, SNTB1, SNTB2; ABCC9, KCNJ11 [PMID 9023774, 9230439, 9452476, 9831708, 10025409, 10219239 and 55 more].
SLC8A1 catalyses a step that precedes the step catalysed by ATP1A1, ATP1A2, ATP1A3, ATP1A4, ATP1B1, ATP1B2, ATP1B3, FXYD2 [PMID 1374913, 2430951, 2477373, 2559024, 2838329, 8021246 and 12 more]; CACNA1C, CACNA2D2, CACNB1, TRPV5 [PMID 1309948, 1374913, 2457808, 2844759, 5961668, 6218823 and 54 more]; CACNA1G, CACNA1H, HCN4.
Each of ABCC8, ABCC9, KCNA5, KCND3, KCNE1, KCNE2, KCNH2, KCNIP2, KCNJ11, KCNJ2, KCNJ3, KCNJ4, KCNJ5, KCNJ8, KCNK1, KCNQ1 controls transport of the chemical potassium(1+) [PMID 9023774, 9230439, 9452476, 9831708, 10025409, 10219239 and 51 more].
Each of ALG10B, DLG1 controls transport of the chemical potassium(1+).
Each of ATP1A1, ATP1A2, ATP1A3, ATP1A4, ATP1B1, ATP1B2, ATP1B3 controls transport of the chemical sodium(1+) [PMID 2430951, 2477373, 2559024, 2838329, 8798450, 8918259 and 7 more]; potassium(1+) [PMID 2430951, 2477373, 2559024, 2838329, 8798450, 8833915 and 10 more].
Each of CACNA1C, CACNA2D2 controls transport of the chemical calcium(2+) [PMID 1309948, 2457808, 2844759, 5961668, 6218823, 7641683 and 63 more].
Each of CACNA1G, CACNA1H controls transport of the chemical calcium(2+).
Each of CACNB1, TRPV5 controls transport of the chemical calcium(2+) [PMID 1309948, 2457808, 2844759, 5961668, 6218823, 8107964 and 49 more].
FXYD2 controls transport of the chemical potassium(1+), sodium(1+) [PMID 2430951, 2477373, 2559024, 2838329, 8798450, 8918259 and 7 more].
HCN4 controls transport of the chemical sodium(1+); potassium(1+) [PMID 9023774, 9230439, 9452476, 9831708, 10025409, 10219239 and 51 more].
RYR2 controls transport of the chemical calcium(2+) [PMID 2298749, 2321095, 2536303, 7588753, 8809036, 9395096 and 10 more].
Each of SCN5A, SCNN1A, SCNN1B, SCNN1D, SCNN1G controls transport of the chemical sodium(1+) [PMID 1309946, 1325650, 7720699, 8626462, 8987816, 9037075 and 38 more].
SLC8A1 controls transport of the chemical calcium(2+), sodium(1+) [PMID 1374913, 8021246, 12406570, 20298697, 26421717].
Each of SNTA1, SNTB1, SNTB2 controls transport of the chemical sodium(1+).
Found in complexes with one another: ATP1A1, ATP1A2, ATP1A3, ATP1A4, ATP1B1, ATP1B2, ATP1B3, FXYD2 [PMID 14681455, 18075585, 19542013, 21228272, 25772291, 35803952 and 1 more].
Found in complexes with one another: ABCC8, ABCC9, KCNJ11, KCNJ8 [PMID 9182806, 9382894, 9488482, 9831708, 10194514, 14681455 and 6 more].
Found in complexes with one another: SCN5A, SNTA1, SNTB1, SNTB2 [PMID 14681455, 19899002, 29068540].
Found in complexes with one another: ALG10B, KCNE2, KCNH2 [PMID 10219239, 14681455].
Found in complexes with one another: CACNA1C, CACNA2D2, CACNB1.
Found in complexes with one another: CACNA1G, CACNA1H.
Found in complexes with one another: DLG1, KCNA5.
Found in complexes with one another: KCND3, KCNIP2.
Found in complexes with one another: KCNE1, KCNQ1 [PMID 12623297, 14681455, 20974964, 25037568].
Found in complexes with one another: KCNJ2, KCNJ4.
Found in complexes with one another: KCNJ3, KCNJ5 [PMID 9478984, 9765280, 14681455].
Found in complexes with one another: TPM1, TPM2.